Disease: Developmental delay with or without epilepsy
KEGG disease H02989
Category: Nervous system disease

Developmental delay with or without epilepsy (DEVEP) is a clinically heterogeneous neurodevelopmental disorder characterized by milder phenotypes of developmental delay with or without seizures. DEVEP is one part of the phenotypic spectrum caused by SPTAN1 variants.

[Genes]
SPTAN1 (spectrin alpha, non-erythrocytic 1)

[Pathways]
IGSF CAM signaling (hsa04517)

[Networks]
IgSF CAM signaling (nt06546)

[Classification]
Human diseases in ICD-11 classification > 08 Diseases of the nervous system > 8E7Y  Other specified diseases of the nervous system
Pathway-based classification of diseases > Cellular processes > nt06546  IgSF CAM signaling

[Cross-references]
ICD-11: 8E7Y
OMIM: 620540

[References]
Morsy H et al. Expanding SPTAN1 monoallelic variant associated disorders: From epileptic encephalopathy to pure spastic paraplegia and ataxia. Genet Med 25:76-89 (2023) doi:10.1016/j.gim.2022.09.013
Syrbe S et al. Delineating SPTAN1 associated phenotypes: from isolated epilepsy to encephalopathy with progressive brain atrophy. Brain 140:2322-2336 (2017) doi:10.1093/brain/awx195
